Relations of Homo sapiens HLA-DQB2 in Comparative Toxicogenomics Database, through Pathway Commons
Gene-to-gene relations here were derived automatically, often by joining two papers through a shared chemical. They need not mean that one gene acts on the other.

HLA-DQB2 is affected by 4,4'-sulfonyldiphenol [PMID 31601247]; CGP 52608 [PMID 28238834]; aflatoxin B1 [PMID 22100608]; benzo[a]pyrene [PMID 27901495]; bis(2-ethylhexyl) phthalate [PMID 31163220]; bisphenol A [PMID 31601247]; fulvestrant [PMID 31601247]; isotretinoin [PMID 20436886]; metolazone [PMID 25811541].
HLA-DQB2 is in a complex with RORA.